tetradecanoyl-CoA + 2-oxoglutarate + O2 = 2-hydroxytetradecanoyl-CoA + succinate + CO2
Rhea reaction RHEA:54632

Left side:
- tetradecanoyl-CoA [myristoyl-CoA(4−)]: CHEBI:57385; formula C35H58N7O17P3S, charge -4; SMILES CCCCCCCCCCCCCC(=O)SCCNC(=O)CCNC(=O)[C@H](O)C(C)(C)COP(=O)([O-])OP(=O)([O-])OC[C@H]1O[C@@H](n2cnc3c(N)ncnc32)[C@H](O)[C@@H]1OP(=O)([O-])[O-]
- 2-oxoglutarate [2-oxoglutarate(2−)]: CHEBI:16810; formula C5H4O5, charge -2; SMILES O=C([O-])CCC(=O)C(=O)[O-]
- O2 [dioxygen]: CHEBI:15379; formula O2, charge 0; SMILES O=O
Right side:
- 2-hydroxytetradecanoyl-CoA [2-hydroxytetradecanoyl-CoA(4−)]: CHEBI:138300; formula C35H58N7O18P3S, charge -4; SMILES CCCCCCCCCCCCC(O)C(=O)SCCNC(=O)CCNC(=O)[C@H](O)C(C)(C)COP(=O)([O-])OP(=O)([O-])OC[C@H]1O[C@@H](n2cnc3c(N)ncnc32)[C@H](O)[C@@H]1OP(=O)([O-])[O-]
- succinate [succinate(2−)]: CHEBI:30031; formula C4H4O4, charge -2; SMILES O=C([O-])CCC(=O)[O-]
- CO2 [carbon dioxide]: CHEBI:16526; formula CO2, charge 0; SMILES O=C=O
Reaction SMILES (left to right): CCCCCCCCCCCCCC(=O)SCCNC(=O)CCNC(=O)[C@H](O)C(C)(C)COP(=O)([O-])OP(=O)([O-])OC[C@H]1O[C@@H](N2C=NC3=C2N=CN=C3N)[C@H](O)[C@@H]1OP(=O)([O-])[O-].O=C([O-])CCC(=O)C(=O)[O-].O=O>>CCCCCCCCCCCCC(O)C(=O)SCCNC(=O)CCNC(=O)[C@H](O)C(C)(C)COP(=O)([O-])OP(=O)([O-])OC[C@H]1O[C@@H](N2C=NC3=C2N=CN=C3N)[C@H](O)[C@@H]1OP(=O)([O-])[O-].O=C([O-])CCC(=O)[O-].O=C=O
Status: approved, chemically balanced.

Enzymes curated in Swiss-Prot (4 proteins, 4 organisms):
- Homo sapiens (Human): PHYH, Phytanoyl-CoA dioxygenase, peroxisomal (O14832; physiological direction left-to-right; experimental; PMID:12031666)
- Bos taurus (Bovine): PHYH, Phytanoyl-CoA dioxygenase, peroxisomal (O18778; physiological direction left-to-right; by similarity)
- Mus musculus (Mouse): Phyh, Phytanoyl-CoA dioxygenase, peroxisomal (O35386; physiological direction left-to-right; by similarity)
- Rattus norvegicus (Rat): Phyh, Phytanoyl-CoA dioxygenase, peroxisomal (P57093; physiological direction left-to-right; by similarity)

Literature: PMID:12031666
